KRT6C (Homo sapiens): relations recorded in Comparative Toxicogenomics Database
This database curates links between chemicals and genes. Its gene-to-gene pairs are inferred by rule, often only because both genes are linked to the same chemical, so the cited papers may not show a direct effect.

KRT6C has its state changed by ABCB1 [PMID 23896426, 25728017]; ABCG2 [PMID 23896426, 37660740]; ALAD [PMID 16341691, 19515364, 20510440, 23896426, 30025905, 30081045]; ALDH2 [PMID 23896426, 28212632]; BACH1 [PMID 23896426, 36096218]; ESR1 [PMID 23896426, 31689473]; GCLC [PMID 23896426]; GCLM [PMID 23896426, 25728017]; GSTT1 [PMID 23896426, 25728017]; HECTD4 [PMID 23896426, 28212632]; MT1A [PMID 22995156, 23896426]; MT2A [PMID 20303360, 21328412, 22005883, 23896426]; MYL2 [PMID 23896426, 28212632]; SLC11A2 [PMID 12388109, 22562489, 23896426, 25483413, 28904291]; SLC39A14 [PMID 23896426, 28904291]; SLC39A8 [PMID 22345571, 23896426, 26102734, 34822840]; SLC47A1 [PMID 23896426, 27871888]; SLC47A2 [PMID 23896426, 27871888]; SLC4A7 [PMID 17687451, 23896426]; SLC8A1 [PMID 10329968, 23896426]; STIM1 [PMID 23896426, 24953315]; TNF [PMID 22345571, 23896426]; TRPC1 [PMID 23896426, 24953315]; TRPM7 [PMID 23896426, 32080757]; TRPV5 [PMID 23896426, 23968883].
KRT6C has its state changed by TRPV6 [PMID 21146870, 23896426, 23968883]; VDR [PMID 19515364, 20692022, 23433214, 23896426].
KRT6C is affected by 1-chloro-2,4-dinitrobenzene; 17beta-estradiol [PMID 23019147]; 2-palmitoylglycerol [PMID 37199045]; CGP 52608 [PMID 28238834]; aflatoxin B1 [PMID 22100608, 27153756]; benzo[a]pyrene [PMID 27901495]; butan-1-ol [PMID 29432896]; cadmium atom; cadmium dichloride [PMID 26472689]; chloropicrin [PMID 26352163, 28476498]; copper(II) sulfate [PMID 20599845]; ethanol [PMID 29432896]; isobutanol [PMID 29432896]; ivermectin [PMID 32959892]; lead(0); nickel atom; phenobarbital [PMID 19159669]; potassium dichromate [PMID 11678601, 23718831]; sodium arsenite [PMID 12634122]; troglitazone [PMID 32822399].
KRT6C is in a complex with RORA.